SMAD1 (Homo sapiens): relations recorded in PhosphoSitePlus

SMAD1 has its phosphorylation controlled by ATM [PMID 22588298]; BMPR1B [PMID 9136927, 9335504, 10232991, 10504300, 11752631, 14687659 and 26 more]; CDK7 [PMID 9335504, 17289590, 19914168]; CDK8 [PMID 9335504, 17289590, 19914168, 27014871]; CDK9 [PMID 9335504, 17289590, 19914168, 27014871]; GSK3B [PMID 17289590]; MAP4K4 [PMID 21690388]; MAPK1 [PMID 9335504, 11752591, 17289590, 19914168, 27014871]; MINK1 [PMID 21690388]; TNIK [PMID 21690388].
SMAD1 has its state changed by BMPR1B [PMID 8653785, 9136927, 9335504, 10232991, 10504300, 11100470 and 28 more].